Identifying digenic disease genes via machine learning in the Undiagnosed Diseases Network
Identifying digenic disease genes via machine learning in the Undiagnosed Diseases Network. Souhrid Mukherjee, et al. Am J Hum Genet. 2021 Oct 7;108(10):1946-1963. PMC8546038, F1

Training sets and features used for machine-leaning-based identification of digenic disease gene pairs(A) Digenic gene pairs (positives) were derived from the Digenic Diseases Database (DIDA). Unique gene pair combinations (n = 140) were used for training and testing. Non-digenic gene pairs (negatives) were derived from unaffected relatives of UDN individuals. Genes with rare variants in the same individual were used as an unaffected non-digenic gene pair. We also considered several other negative training sets, including random gene pairs, permuted pairs of genes involved in digenic pairs, and gene pairs matched to attributes of digenic pairs ().(B) We considered six network and functional features (NFFs) for training the digenic disease classifiers: (1) “pathway similarity,” Jaccard similarity of pathway annotations from KEGG and Reactome for both genes; (2) “phenotype similarity,” Jaccard similarity of phenotype annotations from HPO for both genes; (3) “co-expression rank,” co-expression rank of gene pair compared to all other gene pairs across multiple tissues from COXPRESdb; (4–6) “network distances” between the genes on protein-protein, pathway, and literature-mined interaction networks from UCSC gene and pathway interaction browser database. We also trained classifiers considering additional evolutionary and functional features ().
